Pathway figure: Transcriptomic changes during the establishment of long‐term methyl jasmonate‐induced resistance in Norway spruce
Paper: Transcriptomic changes during the establishment of long‐term methyl jasmonate‐induced resistance in Norway spruce. Samuel W. Wilkinson, et al. Plant Cell Environ. 2022 Jun;45(6):1891-1913. PMC9321552, F6

Caption: Genes involved in the biosynthesis of salicylic acid (SA) are transiently upregulated in Norway spruce bark in response to methyl jasmonate (MeJA) treatment. Expression profiles of genes displaying a significantly (adjusted p < 0.001) altered expression pattern across time as a result of MeJA treatment and which were annotated as encoding for enzymes and transporters involved in the biosynthesis of SA (yellow boxes). In the plots, faint lines indicate the mean expression profiles, with 95% confidence intervals, of individual transcripts and the thicker lines depict the mean per protein category profile, for water (blue) and MeJA (red) treatments. Read counts were normalised using the variance stabilising transformation (vst) in DEseq. 2. The pathway is based on what is known about the biosynthesis of SA in angiosperms. Enzymes in grey are involved in the biosynthesis pathway but no differentially expressed genes were annotated to encode for them. Due to space limitations not all enzymes have associated expression profiles, see Data Set for the full list of differentially expressed biosynthesis genes. Compound abbreviations: DQ, 3‐dehydroquinate; DHS, 3‐dehydroshikimate; Shikimate‐3‐P, shikimate 3‐phosphate; EPSP; 5‐enolpyruvoyl‐shikimate 3‐phosphate; t‐CA, trans‐cinnamic acid. Enzyme/transporter abbreviations: ADT/PDT, arogenate dehydratase/prephenate dehydratase (annotated as being encoded for by the same genes); AO, aldehyde oxidase; BA2H, benzoic acid 2‐hydroxylase; CM1, chorismate mutase 1; CM2, chorismate mutase 2; CS, chorismate synthase; DHQ‐SDH, dehydroquinate‐shikimate dehydrogenase; EDS5, ENHANCED DISEASE SUSCEPTIBILITY 5; EPSPS, 5‐enolpyruvylshikimate‐3‐phosphate synthase; ICS, isochorismate synthase; IGS, isochorismoyl‐glutamate synthase; IPGL, IC‐9‐Glu pyruvoyl‐glutamate lyase; PAL, phenylalanine ammonia‐lyase; pCAT, plastidial cationic amino‐acid transporter; PPA, prephenate aminotransferase; PPY, phenylpyruvate aminotransferase; SK, shikimate kinase; TAT, tyrosine aminotransferase [Color figure can be viewed at wileyonlinelibrary.com]
